Type: protein
Organism: Homo sapiens

Curated causal relations that act on it:
AKT (protein family: AKT1, AKT2, AKT3) up-regulates the activity of [this protein] by phosphorylation at Ser45 (ERMKRRSsASVSDSS), Ser47 (MKRRSSAsVSDSSGF).
  Evidence (PMID 19162005; Homo sapiens, HeLa cell): Akt phosphorylated GST-RGC-32 in vitro, and CDC2 was also able to phosphorylate RGC-32. Akt failed to phosphorylate RGC-32 S45A-S47A mutant. These data indicate that Ser 45 and Ser 47 may be the RGC-32 phosphorylation sites for Akt kinase.

Regulated entity: RGCC
Identifier: Q9H4X1-2
Protein name: Regulator of cell cycle RGCC